Reaction: Phosphatidylcholine(18:0/22:5(7Z,10Z,13Z,16Z,19Z)) (MNXM1093760) + 2 NADH (MNXM10) + 2 Ferricytochrome b5 (MNXM726596) + O2 (MNXM735438) = Phosphatidylcholine(18:0/22:6(4Z,7Z,10Z,13Z,16Z,19Z)) (MNXM1093761) + 2 Ferrocytochrome b5 (MNXM726614) + 2 NAD(+) (MNXM8) + 2 H2O (WATER)
Not balanced or not checked.
Compounds:
- Phosphatidylcholine(18:0/22:5(7Z,10Z,13Z,16Z,19Z)) (MNXM1093760; biggM:pc180225n3)
- NADH (MNXM10; chebi:57945), C21H27N7O14P2, charge -2, SMILES NC(=O)C1=CN([C@@H]2O[C@H](COP(=O)([O-])OP(=O)([O-])OC[C@H]3O[C@@H](N4C=NC5=C4N=CN=C5N)[C@H](O)[C@@H]3O)[C@@H](O)[C@H]2O)C=CC1
- Ferricytochrome b5 (MNXM726596; biggM:ficytb5)
- O2 (MNXM735438; chebi:15379), O2, charge 0, SMILES O=O
- Phosphatidylcholine(18:0/22:6(4Z,7Z,10Z,13Z,16Z,19Z)) (MNXM1093761; biggM:pc180226n3)
- Ferrocytochrome b5 (MNXM726614; biggM:focytb5)
- NAD(+) (MNXM8; chebi:57540), C21H26N7O14P2, charge -1, SMILES NC(=O)C1=CC=C[N+]([C@@H]2O[C@H](COP(=O)([O-])OP(=O)([O-])OC[C@H]3O[C@@H](N4C=NC5=C4N=CN=C5N)[C@H](O)[C@@H]3O)[C@@H](O)[C@H]2O)=C1
- H2O (WATER; mnx:WATER), H2O, charge 0, SMILES [H]O[H]

The same reaction in each source database:
- BiGG: 2 H2O H2O + 2 Nicotinamide adenine dinucleotide + 2 Ferrocytochrome b5 + Phosphatidylcholine(18:0/22:6(4Z,7Z,10Z,13Z,16Z,19Z)) = 2 Nicotinamide adenine dinucleotide - reduced + O2 O2 + 2 Ferricytochrome b5 + Phosphatidylcholine(18:0/22:5(7Z,10Z,13Z,16Z,19Z))

Names: Delta 4 desaturase (18:0/22:6(4Z,7Z,10Z,13Z,16Z,19Z))(PC sn-2)

Source identifiers: BiGG PCD4DS_STC_DHA_sn2_c
MetaNetX MNXR160336
